One subsystem of Torres2019 - Contextualized P. pastoris GSMM under glucose growth and various oxygenation levels (BioModels MODEL1910040001), a genome-scale metabolic model of Komagataella pastoris: 13 reactions and 19 genes.

- (GlcNAc)2(Man)9(Asn)1 => 9 Mannan + 2 Chitin (monomer) in the Golgi Apparatus. N-glycan contribution to mannan and chitin, no gene assigned.
- (Man)3 (Ser/Thr)1 => 3 Mannan in the Golgi Apparatus. O-glycan contribution to mannan, no gene assigned.
- H2O + Trehalose => 2 D-Glucose in the vacuole. alpha,alpha-trehalase (vacuolar) (EC 3.2.1.28), no gene assigned.
- UDP-glucose => H+ + UDP + 1,6-beta-D-Glucan in the cytosol. 1,6-beta-glucan synthase, encoded by COBRAProtein287 [PAS_chr4_0508] or COBRAProtein286 [PAS_chr3_0929].
- H2O + Glycogen => D-Glucose in the vacuole. glucan 1,4-alpha-glucosidase, vacuole, encoded by COBRAProtein288 [PAS_chr4_0579].
- H2O + Trehalose => 2 D-Glucose in the extracellular space. alpha,alpha-trehalase, extracellular (EC 3.2.1.28), encoded by COBRAProtein624 [PAS_chr4_0342].
- UDP-glucose => H+ + UDP + 1,3-beta-D-Glucan in the cytosol. 1,3-beta-glucan synthase (EC 2.4.1.34), encoded by COBRAProtein634 [PAS_chr3_0306] or (COBRAProtein629 [PAS_chr1-3_0225] and COBRAProtein635 [PAS_chr3_0602]) or (COBRAProtein631 [PAS_chr2-1_0263] and COBRAProtein635 [PAS_chr3_0602]) or (COBRAProtein632 [PAS_chr2-1_0661] and COBRAProtein635 [PAS_chr3_0602]) or COBRAProtein630 [PAS_chr1-3_0226] or COBRAProtein633 [PAS_chr3_0184].
- UDP-glucose => H+ + UDP + Glycogen in the cytosol. glycogen synthase (UDPGlc) (EC 2.4.1.11), encoded by COBRAProtein788 [PAS_chr4_0847] or COBRAProtein787 [PAS_chr3_0781].
- H2O + Glycogen => D-Glucose in the cytosol. glucan 1,4-alpha-glucosidase (EC 3.2.1.33), encoded by COBRAProtein288 [PAS_chr4_0579] or COBRAProtein785 [PAS_chr2-2_0437].
- Phosphate + Glycogen => alpha-D-Glucose 1-phosphate in the cytosol. glycogen phosphorylase (EC 2.4.1.1), encoded by COBRAProtein786 [PAS_chr2-1_0173].
- UDP-glucose + alpha-D-Glucose 6-phosphate => H+ + UDP + alpha,alpha'-Trehalose 6-phosphate in the cytosol. alpha,alpha-trehalose-phosphate synthase (UDP-forming) (EC 2.4.1.15), encoded by COBRAProtein958 [PAS_c131_0017] and COBRAProtein959 [PAS_chr1-3_0054] and COBRAProtein960 [PAS_chr2-1_0739].
- H2O + alpha,alpha'-Trehalose 6-phosphate => Phosphate + Trehalose in the cytosol. trehalose-phosphatase (EC 3.1.3.12), encoded by COBRAProtein958 [PAS_c131_0017] and COBRAProtein959 [PAS_chr1-3_0054] and COBRAProtein960 [PAS_chr2-1_0739].
- H2O + Trehalose => 2 D-Glucose in the cytosol. alpha,alpha-trehalase (EC 3.2.1.28), encoded by COBRAProtein961 [PAS_chr4_0816].

Subsystem: Carbohydrate metabolism